MNXR156381: Efflux of 4-hydroxy-atorvastatin-acid into portal blood

Reaction: para-hydroxyatorvastatin (MNXM159201) [side 1] = para-hydroxyatorvastatin (MNXM159201) [side 2]
Mass and charge balanced. Transport between compartments.

The same reaction in each source database:
- BiGG 4HATVACIDitr: 4-hydroxy-atorvastatin-acid / para-hydroxy-atorvastatin acid [cytosol] = 4-hydroxy-atorvastatin-acid / para-hydroxy-atorvastatin acid [endoplasmic reticulum]
- BiGG 4HATVACIDtep (Efflux of 4-hydroxy-atorvastatin-acid into portal blood): 4-hydroxy-atorvastatin-acid / para-hydroxy-atorvastatin acid [extracellular] = 4-hydroxy-atorvastatin-acid / para-hydroxy-atorvastatin acid [cytosol]
- BiGG EX_4hatvacid_e (Exchange reaction for 4-hydroxy-atorvastatin-acid in portal blood): 4-hydroxy-atorvastatin-acid / para-hydroxy-atorvastatin acid [model boundary] = 4-hydroxy-atorvastatin-acid / para-hydroxy-atorvastatin acid [extracellular]
- VMH 4HATVACIDitr: 4-hydroxy-atorvastatin-acid / para-hydroxy-atorvastatin acid [endoplasmic reticulum] => 4-hydroxy-atorvastatin-acid / para-hydroxy-atorvastatin acid [cytosol]
- VMH 4HATVACIDtep: 4-hydroxy-atorvastatin-acid / para-hydroxy-atorvastatin acid [cytosol] => 4-hydroxy-atorvastatin-acid / para-hydroxy-atorvastatin acid [extracellular]
